Type: protein
Organism: Homo sapiens

Targets:
[this protein] stabilizes GEM by binding. PMID 14701738
[this protein] down-regulates the activity of NEFL by binding. PMID 23230147

Regulator: YWHAG
Identifier: P61981
Protein name: 14-3-3 protein gamma